Enzyme: Transferred to 1.5.8.3
EC 1.5.99.1
Class: Oxidoreductases > Acting on the CH-NH group of donors > With unknown physiological acceptors

Comment
  Transferred entry: sarcosine dehydrogenase. Now EC 1.5.8.3, sarcosine dehydrogenase

History
  EC 1.5.99.1 created 1972, deleted 2012
